Pathway: glyoxylate cycle
Organism: Brucella melitensis biotype 2 (strain ATCC 23457)

Class: Carbohydrate metabolism

Sub-pathway: (S)-malate from isocitrate
Step 2 of 2: Malate synthase G, gene glcB (BMEA_A1703), UniProt C0RES0, EC 2.3.3.9
  glyoxylate + acetyl-CoA + H2O = (S)-malate + CoA + H(+) [RHEA:18181]
  Cofactors: Mg(2+)
  Location: Cytoplasm
  Function: Involved in the glycolate utilization. Catalyzes the condensation and subsequent hydrolysis of acetyl-coenzyme A (acetyl-CoA) and glyoxylate to form malate and CoA.
  Evidence for the pathway: by sequence model
